2-deoxy-D-ribose 1-phosphate degradation in Clostridium botulinum (strain Eklund 17B / Type B)

Class: Carbohydrate degradation

Sub-pathway: D-glyceraldehyde 3-phosphate and acetaldehyde from 2-deoxy-alpha-D-ribose 1-phosphate
Step 1 of 2: Phosphopentomutase, gene deoB (CLL_A1582), UniProt B2TKE1, EC 5.4.2.7
  2-deoxy-alpha-D-ribose 1-phosphate = 2-deoxy-D-ribose 5-phosphate [RHEA:27658]
  alpha-D-ribose 1-phosphate = D-ribose 5-phosphate [RHEA:18793]
  Cofactors: Mn(2+)
  Location: Cytoplasm
  Evidence for the pathway: by sequence model
Step 2 of 2: Deoxyribose-phosphate aldolase, gene deoC (CLL_A0734), UniProt B2TL86, EC 4.1.2.4
  2-deoxy-D-ribose 5-phosphate = D-glyceraldehyde 3-phosphate + acetaldehyde [RHEA:12821]
  Location: Cytoplasm
  Function: Catalyzes a reversible aldol reaction between acetaldehyde and D-glyceraldehyde 3-phosphate to generate 2-deoxy-D-ribose 5-phosphate.
  Evidence for the pathway: by sequence model
